MNXR97664: DTTP transport via dCDP antiport

Reaction: dTTP [side 1] + dCDP [side 2] = dTTP [side 2] + dCDP [side 1]
Mass and charge balanced. Transport between compartments.
Compounds:
- dTTP (MNXM394; chebi:37568), C10H13N2O14P3, charge -4, SMILES CC1=CN([C@H]2C[C@H](O)[C@@H](COP(=O)([O-])OP(=O)([O-])OP(=O)([O-])[O-])O2)C(=O)NC1=O
- dCDP (MNXM411; chebi:58593), C9H12N3O10P2, charge -3, SMILES NC1=NC(=O)N([C@H]2C[C@H](O)[C@@H](COP(=O)([O-])OP(=O)([O-])[O-])O2)C=C1

The same reaction in each source database:
- BiGG DNDPt50m (DTTP transport via dCDP antiport): DCDP C9H12N3O10P2 [cytosol] + DTTP C10H13N2O14P3 [mitochondrion] = DTTP C10H13N2O14P3 [cytosol] + DCDP C9H12N3O10P2 [mitochondrion]
- VMH DNDPt50m: dCDP [mitochondrion] + dTTP [cytosol] => dCDP [cytosol] + dTTP [mitochondrion]
